(2E,6E)-farnesyl-diphosphate diphosphate-lyase [cyclizing, (+)-corvol-ether-A-forming]
KEGG reaction R11836

Equation
trans,trans-Farnesyl diphosphate + H2O <=> (+)-Corvol ether A + Diphosphate

Compounds
  H2O (C00001, H2O)
  Diphosphate (C00013, H4P2O7)
  trans,trans-Farnesyl diphosphate (C00448, C15H28O7P2)
  (+)-Corvol ether A (C21693, C15H26O)

Enzymes
  (+)-corvol ether A synthase (EC 4.2.3.171)

Cross-references
  RHEA: 53651
